# dTTP:alpha-D-glucose-1-phosphate thymidylyltransferase
KEGG reaction R02328

## Equation
dTTP + D-Glucose 1-phosphate <=> Diphosphate + dTDP-glucose

## Compounds
- Diphosphate (C00013, H4P2O7)
- D-Glucose 1-phosphate (C00103, C6H13O9P)
- dTTP (C00459, C10H17N2O14P3)
- dTDP-glucose (C00842, C16H26N2O16P2)

## Substrate-product pairs
- D-Glucose 1-phosphate / dTDP-glucose (RC00002)

## Pathways
- Amino sugar and nucleotide sugar metabolism (map00520)
- Streptomycin biosynthesis (map00521)
- Polyketide sugar unit biosynthesis (map00523)
- Acarbose and validamycin biosynthesis (map00525)
- Biosynthesis of various nucleotide sugars (map00541)
- Metabolic pathways (map01100)
- Biosynthesis of secondary metabolites (map01110)
- Biosynthesis of nucleotide sugars (map01250)

## Modules
- dTDP-L-Rha biosynthesis, Glc-1P => dTDP-L-Rha (M00793)
- dTDP-6-deoxy-L-Tal biosynthesis, Glc-1P => dTDP-6-deoxy-L-Tal (M01022)
- dTDP-D-Fuc3NAc biosynthesis, Glc-1P => dTDP-D-Fuc3NAc (M01023)
- dTDP-Qui3NAc biosynthesis, Glc-1P => dTDP-Qui3NAc (M01024)
- dTDP-D-Fuc4NAc biosynthesis, Glc-1P => dTDP-D-Fuc4NAc (M01025)
- dTDP-Qui4NAc biosynthesis, Glc-1P => dTDP-Qui4NAc (M01026)
- dTDP-D-Fucf biosynthesis, Glc-1P => dTDP-D-Fucf (M01027)

## Enzymes
- glucose-1-phosphate thymidylyltransferase (EC 2.7.7.24)

## Orthologs
- glucose-1-phosphate thymidylyltransferase (rfbA, rmlA, K00973): E. coli rfbA, rffH
- UDP-N-acetylglucosamine diphosphorylase / glucose-1-phosphate thymidylyltransferase / UDP-N-acetylgalactosamine diphosphorylase / glucosamine-1-phosphate N-acetyltransferase / galactosamine-1-phosphate N-acetyltransferase (K23144)

## Cross-references
- RHEA: 15228
